Antioxidant system (cancer)
KEGG network variation map nt06253, Homo sapiens
Category: Disease view; Cancer signaling

Members:
  SOD/Cat-mediated ROS neutralization (N01388): (Superoxide+Hydron) -- SOD1 >> CAT -> (H2O,O2)
  Lead to SOD/Cat-mediated ROS neutralization (N01389): Pb -| SOD1
  p,p'-DDT to SOD/Cat-mediated ROS neutralization (N01390): DDT -| SOD1
  Lead to SOD/Cat-mediated ROS neutralization (N01391): Pb -| CAT
